sintGEM: Fatty acid elongation
Organism: Sungouiella intermedia
39 reactions and 7 genes.

reaction | equation | compartment | EC | gene rule | PMID
peroxisomal acyl-CoA thioesterase | decanoyl-CoA + H2O → coenzyme A + decanoate + H+ | peroxisome | 3.1.2.2 | YJR019C [Seq_126] or YJR019C [Seq_2848] or YJR019C [Seq_4716] | 10092594
peroxisomal acyl-CoA thioesterase | H2O + lauroyl-CoA → coenzyme A + H+ + laurate | peroxisome | 3.1.2.2 | YJR019C [Seq_126] or YJR019C [Seq_2848] or YJR019C [Seq_4716] | 10092594
peroxisomal acyl-CoA thioesterase | H2O + palmitoyl-CoA → coenzyme A + H+ + palmitate | peroxisome | 3.1.2.2 | YJR019C [Seq_126] or YJR019C [Seq_2848] or YJR019C [Seq_4716] | 10092594
peroxisomal acyl-CoA thioesterase | H2O + myristoyl-CoA → coenzyme A + H+ + myristate | peroxisome | 3.1.2.2 | YJR019C [Seq_126] or YJR019C [Seq_2848] or YJR019C [Seq_4716] | 10092594
peroxisomal acyl-CoA thioesterase | H2O + stearoyl-CoA → coenzyme A + H+ + stearate | peroxisome | 3.1.2.2 | YJR019C [Seq_126] or YJR019C [Seq_2848] or YJR019C [Seq_4716] | 10092594
peroxisomal acyl-CoA thioesterase | H2O + octanoyl-CoA → coenzyme A + H+ + octanoate | peroxisome | 3.1.2.2 | YJR019C [Seq_126] or YJR019C [Seq_2848] or YJR019C [Seq_4716] | 10092594
enoyl-ACP reductase (butanoyl-ACP) | H+ + NADPH + trans-but-2-enoyl-ACP → NADP(+) + butanoyl-ACP | mitochondrion | 1.3.1.104 | YBR026C [Seq_4101] | 11509667
enoyl-ACP reductase (hexanoyl-ACP) | H+ + NADPH + trans-hex-2-enoyl-ACP → NADP(+) + hexanoyl-ACP | mitochondrion | 1.3.1.104 | YBR026C [Seq_4101] | 11509667
enoyl-ACP reductase (octanoyl-ACP) | H+ + NADPH + trans-oct-2-enoyl-ACP → NADP(+) + octanoyl-ACP | mitochondrion | 1.3.1.104 | YBR026C [Seq_4101] | 11509667
B-ketoacyl-CoA reductase ((S)-3-hydroxytetradecanoyl-CoA) | H+ + 3-oxotetradecanoyl-CoA + NADPH → NADP(+) + (S)-3-hydroxytetradecanoyl-CoA | endoplasmic reticulum membrane | 1.1.1.330 | YBR159W [Seq_1205] | 22345606
B-hydroxyacyl-CoA dehydratase (trans-tetradec-2-enoyl-CoA) | (S)-3-hydroxytetradecanoyl-CoA ⇌ H2O + trans-tetradec-2-enoyl-CoA | endoplasmic reticulum membrane | 4.2.1.134 | YJL097W [Seq_1867] | 22345606
trans-2-enoyl-CoA reductase (n-C14:0CoA) | H+ + NADPH + trans-tetradec-2-enoyl-CoA → myristoyl-CoA + NADP(+) | endoplasmic reticulum membrane | 1.3.1.93 | YDL015C [Seq_1091] | 22345606
B-ketoacyl-CoA reductase ((S)-3-hydroxypalmitoyl-CoA) | H+ + 3-oxopalmitoyl-CoA + NADPH → NADP(+) + (S)-3-hydroxypalmitoyl-CoA | endoplasmic reticulum membrane | 1.1.1.330 | YBR159W [Seq_1205] | 22345606
B-hydroxyacyl-CoA dehydratase (trans-hexadec-2-enoyl-CoA) | (S)-3-hydroxypalmitoyl-CoA ⇌ H2O + trans-hexadec-2-enoyl-CoA | endoplasmic reticulum membrane | 4.2.1.134 | YJL097W [Seq_1867] | 22345606
trans-2-enoyl-CoA reductase (n-C16:0CoA) | H+ + NADPH + trans-hexadec-2-enoyl-CoA → palmitoyl-CoA + NADP(+) | endoplasmic reticulum membrane | 1.3.1.93 | YDL015C [Seq_1091] | 22345606
elongase II (3-oxooctadecanoyl-CoA) | malonyl-CoA + H+ + palmitoyl-CoA → carbon dioxide + coenzyme A + 3-oxooctadecanoyl-CoA | endoplasmic reticulum membrane | 2.3.1.199 | YCR034W [Seq_339] | 22345606
B-ketoacyl-CoA reductase (3-hydroxyoctadecanoyl-CoA) | H+ + 3-oxooctadecanoyl-CoA + NADPH → NADP(+) + 3-hydroxyoctadecanoyl-CoA | endoplasmic reticulum membrane | 1.1.1.330 | YBR159W [Seq_1205] | 22345606
B-hydroxyacyl-CoA dehydratase (trans-octadec-2-enoyl-CoA) | 3-hydroxyoctadecanoyl-CoA ⇌ H2O + trans-octadec-2-enoyl-CoA | endoplasmic reticulum membrane | 4.2.1.134 | YJL097W [Seq_1867] | 22345606
trans-2-enoyl-CoA reductase (n-C18:0CoA) | H+ + NADPH + trans-octadec-2-enoyl-CoA → stearoyl-CoA + NADP(+) | endoplasmic reticulum membrane | 1.3.1.93 | YDL015C [Seq_1091] | 22345606
elongase II or III (3-oxoicosanoyl-CoA) | malonyl-CoA + H+ + stearoyl-CoA → carbon dioxide + coenzyme A + 3-oxoicosanoyl-CoA | endoplasmic reticulum membrane | 2.3.1.199 | YCR034W [Seq_339] or YLR372W [Seq_4134] | 22345606
B-ketoacyl-CoA reductase (3-hydroxyicosanoyl-CoA) | H+ + 3-oxoicosanoyl-CoA + NADPH → NADP(+) + 3-hydroxyicosanoyl-CoA | endoplasmic reticulum membrane | 1.1.1.330 | YBR159W [Seq_1205] | 22345606
B-hydroxyacyl-CoA dehydratase (trans-icos-2-enoyl-CoA) | 3-hydroxyicosanoyl-CoA ⇌ H2O + trans-icos-2-enoyl-CoA | endoplasmic reticulum membrane | 4.2.1.134 | YJL097W [Seq_1867] | 22345606
trans-2-enoyl-CoA reductase (n-C20:0CoA) | H+ + NADPH + trans-icos-2-enoyl-CoA → icosanoyl-CoA + NADP(+) | endoplasmic reticulum membrane | 1.3.1.93 | YDL015C [Seq_1091] | 22345606
elongase II or III (3-oxodocosanoyl-CoA) | malonyl-CoA + H+ + icosanoyl-CoA → carbon dioxide + coenzyme A + 3-oxodocosanoyl-CoA | endoplasmic reticulum membrane | 2.3.1.199 | YCR034W [Seq_339] or YLR372W [Seq_4134] | 22345606
B-ketoacyl-CoA reductase (3-hydroxydocosanoyl-CoA) | H+ + 3-oxodocosanoyl-CoA + NADPH → NADP(+) + 3-hydroxydocosanoyl-CoA | endoplasmic reticulum membrane | 1.1.1.330 | YBR159W [Seq_1205] | 22345606
B-hydroxyacyl-CoA dehydratase (trans-docos-2-enoyl-CoA) | 3-hydroxydocosanoyl-CoA ⇌ H2O + trans-docos-2-enoyl-CoA | endoplasmic reticulum membrane | 4.2.1.134 | YJL097W [Seq_1867] | 22345606
trans-2-enoyl-CoA reductase (n-C22:0CoA) | H+ + NADPH + trans-docos-2-enoyl-CoA → docosanoyl-CoA + NADP(+) | endoplasmic reticulum membrane | 1.3.1.93 | YDL015C [Seq_1091] | 22345606
elongase II or III (3-oxotetracosanoyl-CoA) | malonyl-CoA + H+ + docosanoyl-CoA → carbon dioxide + coenzyme A + 3-oxotetracosanoyl-CoA | endoplasmic reticulum membrane | 2.3.1.199 | YCR034W [Seq_339] or YLR372W [Seq_4134] | 22345606
B-ketoacyl-CoA reductase (3-hydroxytetracosanoyl-CoA) | H+ + 3-oxotetracosanoyl-CoA + NADPH → NADP(+) + 3-hydroxytetracosanoyl-CoA | endoplasmic reticulum membrane | 1.1.1.330 | YBR159W [Seq_1205] | 22345606
B-hydroxyacyl-CoA dehydratase (trans-tetracos-2-enoyl-CoA) | 3-hydroxytetracosanoyl-CoA ⇌ H2O + trans-tetracos-2-enoyl-CoA | endoplasmic reticulum membrane | 4.2.1.134 | YJL097W [Seq_1867] | 22345606
trans-2-enoyl-CoA reductase (n-C24:0CoA) | H+ + NADPH + trans-tetracos-2-enoyl-CoA → tetracosanoyl-CoA + NADP(+) | endoplasmic reticulum membrane | 1.3.1.93 | YDL015C [Seq_1091] | 22345606
elongase III (3-oxohexacosanoyl-CoA) | malonyl-CoA + H+ + tetracosanoyl-CoA → carbon dioxide + coenzyme A + 3-oxohexacosanoyl-CoA | endoplasmic reticulum membrane | 2.3.1.199 | YLR372W [Seq_4134] | 22345606
B-ketoacyl-CoA reductase ((S)-3-hydroxyhexacosanoyl-CoA) | H+ + 3-oxohexacosanoyl-CoA + NADPH → NADP(+) + (S)-3-hydroxyhexacosanoyl-CoA | endoplasmic reticulum membrane | 1.1.1.330 | YBR159W [Seq_1205] | 22345606
B-hydroxyacyl-CoA dehydratase (trans-hexacos-2-enoyl-CoA) | (S)-3-hydroxyhexacosanoyl-CoA ⇌ H2O + trans-hexacos-2-enoyl-CoA | endoplasmic reticulum membrane | 4.2.1.134 | YJL097W [Seq_1867] | 22345606
trans-2-enoyl-CoA reductase (n-C26:0CoA) | H+ + NADPH + trans-hexacos-2-enoyl-CoA → NADP(+) + hexacosanoyl-CoA | endoplasmic reticulum membrane | 1.3.1.93 | YDL015C [Seq_1091] | 22345606
peroxisomal acyl-CoA thioesterase (4:0) | H2O + butanoyl-CoA → coenzyme A + H+ + butyrate | peroxisome | 3.1.2.2 | YJR019C [Seq_126] or YJR019C [Seq_2848] or YJR019C [Seq_4716] | 16490786
peroxisomal acyl-CoA thioesterase (6:0) | H2O + hexanoyl-CoA → coenzyme A + H+ + hexanoate | peroxisome | 3.1.2.2 | YJR019C [Seq_126] or YJR019C [Seq_2848] or YJR019C [Seq_4716] | 16490786
peroxisomal acyl-CoA thioesterase (16:1) | H2O + palmitoleoyl-CoA(4-) → coenzyme A + H+ + palmitoleate | peroxisome | 3.1.2.2 | YJR019C [Seq_126] or YJR019C [Seq_2848] or YJR019C [Seq_4716] | 16490786
peroxisomal acyl-CoA thioesterase (18:1) | H2O + oleoyl-CoA → coenzyme A + H+ + oleate | peroxisome | 3.1.2.2 | YJR019C [Seq_126] or YJR019C [Seq_2848] or YJR019C [Seq_4716] | 16490786